MTMR10 (Homo sapiens): relations recorded in Comparative Toxicogenomics Database

MTMR10 is affected by 2,2',4,4'-Tetrabromodiphenyl ether [PMID 31675489]; 2,4,6-tribromophenol [PMID 31675489]; 2,4-dibromophenyl 2,4,6-tribromophenyl ether [PMID 31675489]; 3,3',5,5'-tetrabromobisphenol A [PMID 31675489]; FR900359 [PMID 37730182]; aflatoxin B1 [PMID 27153756]; benzo[a]pyrene [PMID 27901495]; beta-naphthoflavone [PMID 32858204]; bisphenol A [PMID 21786754, 25181051, 30903817, 31675489]; caffeine [PMID 35688186]; coumarin [PMID 35688186]; cyclosporin A [PMID 20106945]; decabromodiphenyl ether [PMID 31675489]; dexamethasone [PMID 25047013]; methyl methanesulfonate [PMID 23649840]; paracetamol [PMID 22230336, 26690555, 29067470, 33387578]; sulforaphane [PMID 31838189]; temozolomide [PMID 31758290].